Pathway: tricarboxylic acid cycle
Organism: Christiangramia forsetii (strain DSM 17595 / CGMCC 1.15422 / KT0803) (Gramella forsetii)

Class: Carbohydrate metabolism

Sub-pathway: succinate from succinyl-CoA (ligase route)
Step 1 of 1: Succinate--CoA ligase [ADP-forming] subunit beta, gene sucC (GFO_0752), UniProt A0LZD4, EC 6.2.1.5
  succinyl-CoA + ADP + phosphate => succinate + ATP + CoA [RHEA:17661]
  succinyl-CoA + GDP + phosphate => GTP + succinate + CoA [RHEA:22120]
  Cofactors: Mg(2+)
  Evidence for the pathway: by sequence model
